MNXR109681: Cyanuric acid amidohydrolase

Reaction: hydrogencarbonate + biuret + H(+) = cyanurate + 2 H2O
Mass and charge balanced.
Compounds:
- hydrogencarbonate (MNXM1094693; chebi:17544), CHO3, charge -1, SMILES [H]OC(=O)[O-]
- biuret (MNXM1545; chebi:18138), C2H5N3O2, charge 0, SMILES NC(=O)NC(N)=O
- H(+) (MNXM1; mnx:PROTON), H, charge 1, SMILES [H+]
- cyanurate (MNXM1100781; chebi:38028), C3H3N3O3, charge 0, SMILES OC1=NC(O)=NC(O)=N1
- H2O (WATER; mnx:WATER), H2O, charge 0, SMILES [H]O[H]
EC numbers: 3.5.2.15 (cyanuric acid amidohydrolase)

The same reaction in each source database:
- ModelSEED rxn03847 (Cyanuric acid amidohydrolase; R05561): 2 H2O + Cyanuric acid = H+ + H2CO3 + Biuret
